Organism: Pseudomonas aeruginosa PAO1
Location: Cytoplasmic Membrane
General function: electron transport chain
Specific function: oxidoreductase activity, copper ion binding, electron carrier activity, heme binding, cytochrome-c oxidase activity

## Gene Ontology
Component: integral component of membrane; membrane
Function: oxidoreductase activity; copper ion binding; electron carrier activity; heme binding; cytochrome-c oxidase activity
Process: electron transport chain

Protein: cytochrome c oxidase, subunit II (coxB, PA0105); also called coII